A lipid-related gene of Homo sapiens (LIPID MAPS Proteome Database).

Summary: The glycosylphosphatidylinositol (GPI) anchor is a glycolipid found on many blood cells that serves to anchor proteins to the cell surface. This gene encodes a protein that is localized to the endoplasmic reticulum, and is involved in GPI anchor biosynthesis. As shown for the yeast homolog, which is a member of a family of dolichol-phosphate-mannose (Dol-P-Man)-dependent mannosyltransferases, this protein can also add a side-branching fourth mannose to GPI precursors during the assembly of GPI anchors. [provided by RefSeq, Jul 2008]
KEGG pathways: Glycosylphosphatidylinositol(GPI)-anchor biosynthesis
GO function: transferase activity, transferring glycosyl groups (IEA)
Domains: GPI mannosyltransferase

Together, these records describe PIGZ, phosphatidylinositol glycan anchor biosynthesis, class Z (Homo sapiens).